MNXR204439: reaction in the MetaNetX namespace

Reaction: Carboxylic acid celecoxib (MNXM153167) [side 1] = Carboxylic acid celecoxib (MNXM153167) [side 2]
Mass and charge balanced. Transport between compartments.

The same reaction in each source database:
- VMH CLCXB_Cte: Carboxycelecoxib [cytosol] => Carboxycelecoxib [extracellular]
- VMH CLCXB_Ctepp: Carboxycelecoxib [cytosol] => Carboxycelecoxib [periplasm]
- VMH CLCXB_Ctex: Carboxycelecoxib [extracellular] => Carboxycelecoxib [periplasm]
